# Quinidine barbiturate Drug Metabolism (SMP0130673, PW132341)

Organism: Homo sapiens
Category: Metabolite Pathway / Metabolic

## Summary
Quinidine barbiturate is a drug that is not metabolized by the human body as determined by current research and biotransformer analysis. Quinidine barbiturate passes through the liver and is then excreted from the body mainly through the kidney.

## Proteins
Solute carrier organic anion transporter family member 1B1 (SLCO1B1, Q9Y6L6)

## Compounds and other labels in the diagram
Liver; Quinidine barbiturate

## References
PMID 29126136, PMID 10358072, PMID 10601278, PMID 10644574